Reaction: 1-18:1(9Z)-2-lysophosphatidylcholine + (9Z,12Z)-octadecadienoyl-CoA = Phosphatidylcholine(18:1(9Z)/18:2(9Z,12Z)) + CoA
Not balanced or not checked.

The same reaction in each source database:
- BiGG: Coenzyme A + Phosphatidylcholine(18:1(9Z)/18:2(9Z,12Z)) = Linoleic coenzyme A + 1-18:1(9Z)-2-lysophosphatidylcholine

Names: 2-lysophosphatidylcholine O-acyl transferase (18:1(9Z)/18:2(9Z,12Z))

Source identifiers: BiGG LPCAT_OLE_LNA_sn2_c
MetaNetX MNXR159308
